Organism: Homo sapiens
Source: TRRUST v2
Content: regulatory links found by sentence-based text mining and checked by hand

Repressed targets (1):
- CCND1 (cyclin D1): PMID 18757415

Targets, direction not stated (1):
- VEGFA (vascular endothelial growth factor A): PMID 20453883

Transcription factor: HEXIM1 (HEXIM P-TEFb complex subunit 1)
